Organism: Bos taurus
Type: enzyme
EC: 1.13.11.11
General function: Amino acid transport and metabolism
Specific function: Heme-dependent dioxygenase that catalyzes the oxidative cleavage of the L-tryptophan (L-Trp) pyrrole ring and converts L-tryptophan to N-formyl-L-kynurenine. Catalyzes the oxidative cleavage of the indole moiety.

Reactions
L-Tryptophan + Oxygen => N'-Formylkynurenine

Associated metabolites
L-Tryptophan; N'-Formylkynurenine; Heme

Pathways
Amino-acid degradation; L-kynurenine from L-tryptophan: step 1/2; L-tryptophan degradation via kynurenine pathway; Tryptophan Metabolism (SMP0087237)

Protein: Tryptophan 2,3-dioxygenase (gene TDO2, UniProt Q2KIQ5, BMDBP00012)